Equation: (3R)-atrochrysone + S-adenosyl-L-methionine = (R)-torosachrysone + S-adenosyl-L-homocysteine + H(+)
Left side:
- (3R)-atrochrysone: CHEBI:234106; formula C15H14O5, charge 0; SMILES C[C@]1(O)CC(=O)c2c(cc3cc(O)cc(O)c3c2O)C1
- S-adenosyl-L-methionine [S-adenosyl-L-methionine zwitterion]: CHEBI:59789; formula C15H23N6O5S, charge 1; SMILES C[S+](CC[C@H]([NH3+])C(=O)[O-])C[C@H]1O[C@@H](n2cnc3c(N)ncnc32)[C@H](O)[C@@H]1O
Right side:
- (R)-torosachrysone: CHEBI:212864; formula C16H16O5, charge 0; SMILES COc1cc(O)c2c(O)c3c(cc2c1)C[C@@](C)(O)CC3=O
- S-adenosyl-L-homocysteine [S-adenosyl-L-homocysteine zwitterion]: CHEBI:57856; formula C14H20N6O5S, charge 0; SMILES Nc1ncnc2c1ncn2[C@@H]1O[C@H](CSCC[C@H]([NH3+])C(=O)[O-])[C@@H](O)[C@H]1O
- H(+) [hydron]: CHEBI:15378; formula H, charge 1; SMILES [H+]
Reaction SMILES (left to right): C[C@]1(O)CC(=O)C2=C(C=C3C=C(O)C=C(O)C3=C2O)C1.C[S+](CC[C@H]([NH3+])C(=O)[O-])C[C@H]1O[C@@H](N2C=NC3=C2N=CN=C3N)[C@H](O)[C@@H]1O>>COC1=CC(O)=C2C(=C1)/C=C1/C[C@@](C)(O)CC(=O)/C1=C/2O.NC1=NC=NC2=C1N=CN2[C@@H]1O[C@H](CSCC[C@H]([NH3+])C(=O)[O-])[C@@H](O)[C@H]1O.[H+]
Status: approved, chemically balanced.

Enzymes curated in Swiss-Prot (1 proteins, 1 organisms):
- Calonarius odorifer (Mushroom) (Cortinarius odorifer): OMT1 (P0DYB5; physiological direction left-to-right; experimental; PMID:38963262)

Literature: PMID:38963262

Enzyme classification: EC 2.1.1.404, atrochrysone 6-O-methyltransferase
Cross-references: MetaCyc RXN-25255; KEGG R13614
Rhea entry RHEA:84787.
